IL1RN (interleukin 1 receptor antagonist)
Signalling relations curated in SPIKE. Organism: Homo sapiens.

Interacts with: IL1R1 (Y2H) [PMID 7589429, 9062194, 17145710]; IL1R2 [PMID 7878046]; NR3C1 (IP) [PMID 16189514]